SSBP2: pathway-derived functional interactions
Reactome functional interaction network. Organism: Homo sapiens.

SSBP2 is acted on by [expression control] EP300, JUND, PBX3.